MNXR157125: Exchange reaction for acetaminophen-sulphate in hepatic vein

Reaction: paracetamol sulfate (MNXM3332) [side 1] = paracetamol sulfate (MNXM3332) [side 2]
Mass and charge balanced. Transport between compartments.
Compounds:
- paracetamol sulfate (MNXM3332; chebi:32635), C8H9NO5S, charge 0, SMILES CC(=O)NC1=CC=C(OS(=O)(=O)O)C=C1

The same reaction in each source database:
- BiGG EX_sulpacmp_e (Exchange reaction for acetaminophen-sulphate in hepatic vein): Sulphate-conjugate-acetaminophen [model boundary] = Sulphate-conjugate-acetaminophen [extracellular]
